SynGO synapse annotation of Ppfia2
Organism: Rattus norvegicus
Type: Gene Ontology causal activity model
Rationale: An knockdown for liprin a2 (a2 KD) is using in rat hippocampal cultures to study its role in synapse morphology using electron microscopy. a2 KD induced a range of relatively mild effects on synapse morphology, including a reduction of the number of docked vesicles, active zone length and the density of vesicles. The total size of the vesicle cluster, however, was slightly increased. This suggests that liprin a2 plays a role in the assembly and/or maintenance of the presynapse, including the active zone. This is somewhat consistent with the phenotype of Liprin mutants in c.elegans (Zhen & Yin) and drosophila (Kaufman et.al.), although in these studies a broadening of the active zone was observed, with no effect on docking. The knockdown is validated in several ways. In western blot, the shRNA only affects 2a levels, without affecting other liprins (Figure 2 A-F). The shRNA also appears the liprin 2a signal at synapses in confocal microscopy (Figure 2D). Overexpression of liprin 2a can rescue the evoked excitatory current to near wild type levels (figure S1). An independent shRNA shows a similar phenotype (figure s1).. Experimental description: Primary hippocampal cultures were prepared from embryonic day 18 rat brains.

Annotated activities:
1. structural constituent of presynapse, enabled by Ppfia2 [RNAi, cell-based assay, electron microscopy: PMID 23751498]
   occurs in: hippocampal formation [PMID 23751498]

Gene products: Ppfia2